Target: Kv1.8
Class: voltage-gated ion channel
Family: Voltage-gated potassium channels (Kv)
Genes: human KCNA10; mouse Kcna10; rat Kcna10

Ligands:
1. Approved drug: fampridine (channel blocker, non-selective; pIC50 2.8; human; PMID 10836990)
2. Approved drug: ketoconazole (channel blocker; pIC50 6.3; human; PMID 10836990)
3. Approved drug: pimozide (channel blocker; pIC50 6.5; human; PMID 10836990)
4. Approved drug: verapamil (channel blocker; pIC50 4.3; human; PMID 10836990)
5. Ba2+ (channel blocker; pIC50 2.3; human; PMID 10836990)
6. charybdotoxin (channel blocker; pIC50 7.0; human; PMID 10836990)
7. tetraethylammonium (channel blocker; pIC50 1.3; human; PMID 10836990)